A KEGG ortholog group

## Functional classification
- KEGG Orthology (KO) > Brite Hierarchies > Protein families: metabolism > Peptidases and inhibitors
- Peptidases and inhibitors > Metallo peptidases > Family M12: astacin/adamalysin family

Name of this ortholog: a disintegrin and metalloproteinase with thrombospondin motifs 6
KEGG ortholog K08621
Symbol: ADAMTS6
EC: 3.4.24.-

## Genes in model organisms
- Homo sapiens (human): ADAMTS6
- Mus musculus (house mouse): Adamts6
- Rattus norvegicus (rat): Adamts6
- Danio rerio (zebrafish): adamts6

## References
- Jones GC and Riley GP. ADAMTS proteinases: a multi-domain, multi-functional family with roles in extracellular matrix turnover and arthritis. Arthritis Res Ther 7:160-9 (2005) doi:10.1186/ar1783
- Hurskainen TL et al. ADAM-TS5, ADAM-TS6, and ADAM-TS7, novel members of a new family of zinc metalloproteases. General features and genomic distribution of the ADAM-TS family. J Biol Chem 274:25555-63 (1999) doi:10.1074/jbc.274.36.25555
